Candidate Homo sapiens genes, from OCR of the figure and alias matching: APC, CCND1, LGR5, CAT
Candidate Mus musculus genes, from OCR of the figure and alias matching: Rn, Apc, Myc, Ccnd1, Lgr5, Cat

Caption: Canonical Wnt signaling pathway. Left: In the absence of Wnt ligands, the multi-protein complex with APC, GSK3, and CK1 cause phosphorylation and subsequent proteosomal degradation of β-catenin. Right: Upon binding of a Wnt protein ligand, the phosphorylation activity of the protein complex is inhibited and β-catenin accumulates in the cytoplasm and translocates to the nucleus with activation of gene transcription. APC: adenomatous polyposis coli; β-cat: β-catenin; CBP: cAMP-response element-binding protein; CK1: casein kinase 1; Dsh: Disheveled; GSK3: glycogen synthase kinase 3; LRP: low-density lipoprotein-related protein.
Paper: Targeting Wnt Signaling via Notch in Intestinal Carcinogenesis. Elke Kaemmerer, et al. Cancers (Basel). 2019 Apr;11(4):555. PMC6520938, F1
Pathway figure: Canonical Wnt signaling pathway
